Drug: Human C1 inactivator, freeze-dried concentrated
KEGG drug D08780
Also called: Berinert P (TN)

Efficacy
* Coagulation inhibitor

Classification
* Anatomical Therapeutic Chemical (ATC) classification > B BLOOD AND BLOOD FORMING ORGANS > B06 OTHER HEMATOLOGICAL AGENTS > B06A OTHER HEMATOLOGICAL AGENTS > B06AC Drugs used in hereditary angioedema > B06AC01 C1-inhibitor, plasma derived
* Therapeutic category of drugs in Japan > 6  Agents against pathologic organisms and parasites > 63  Biological preparations > 634  Human blood preparations > 6343  Plasma preparations
* New drug approvals in Europe [br08329.html] > European public assessment reports (EPAR) authorised medicine

Comment
* Therapeutic category: 6343
* ATC code: B06AC01
* Product: D08780<JP>

Cross-references
* PubChem: 96025463
